Pathway figure: Backup DNA repair pathway
Paper: Exploiting synthetic lethal interactions for targeted cancer therapy. H. Christian Reinhardt, et al. Cell Cycle. ;8(19):3112-3119. PMC3057180, Figure 1
Automatic matches of the figure's words to Homo sapiens gene names (unchecked): BRCA1, SSB, POLM

Caption: Exploiting the synthetic lethal relationship between PArP1 and BrCA1/2 for the targeted treatment of HR-deficient human tumors. HR can serve as a backup DNA repair pathway to resolve DSBs resulting from replication fork collapse. (A) In normal cells, base modifications are repaired using base excision repair prior to S-phase entry. (B) Pharmacological inhibition of the base excision repair component PARP1 results in unrepaired SSBs, which collapse replication forks into DSBs during S-phase. The newly synthesized sister chromatid can serve as a template for HR-mediated repair in BRCA1/2-proficient cells. In BRCA1/2-deficient cancer cells HR-mediated repair of PARP inhibitor-induced DSBs in not available. Instead, error-prone repair pathways, such as NHEJ and SSA are utilized, which results in progressive genomic instability and ultimately cell death.
